Possible Homo sapiens genes, matched automatically to the figure's text: MTG1, ANKRD2, CRISP1, RERE, MANF, ARFRP1, MUSK, RAPSN, FLAD1, BRCA2, FANCD2, PSEN1, FMN1, ATP8A2, WDTC1

Caption: Riboflavin biosynthetic pathway. The riboflavin pathway starts with the hydrolytic release of formate and inorganic pyrophosphate from (1) GTP catalyzed by GTP cyclohydrolase II (GTPCHII) giving rise to the pyrimidine derivative: (2) 2,5-diamin-6-ribosylamino-4(3H)-pyrimidinone 5’-phosphate [32] (DA6RP5P). This product is converted into (4) 5-amino-6-ribitylamino-2,4(1H,3H)-pyrimidinedione 5’-phosphate (ARPP) via (3) 5-amino-6-ribosylamino-2,4(1H, 3H)-pyrimidinedione 5'-phosphate (A6RP5P) reactions catalyzed by 2,5-diamino-6-hydroxy-4-(5-phosphoribosylamino)pyrimidine deaminase (PYRD) and 5-amino-6-(5-phosphoribosylamino)uracil reductase (PYRR). ARPP is converted into ARP by a hypothetical phosphatase, not yet identified in plants [39]. The resulting pyrimidine derivative yields (8) 6,7-dimethyl-8-ribityllumazine (DMRYL) by condensation with (7) 3,4-dihydroxy-2-butanone 4-phosphate (DHB4P) catalyzed by lumazine synthase, (LS) which is obtained from (6) ribulose 5-phosphate (Rub5P) by a skeletal rearrangement (by the action of 3,4-dihydroxy-2-butanone 4-phosphate synthase (DHBPS)) [39]. The final step of the biosynthetic pathway yields (9) riboflavin and the pyrimidine catalyzed by riboflavin synthase (RS). Adapted from Fischer and Bacher (2006) [39]. Abbreviations: (1) GTP, guanosine-5'-triphosphate; (2) 2,5-diamin-6-ribosylamino-4(3H)-pyrimidinone 5’-phosphate (DA6RP5P); (3) 5-amino-6-ribosylamino-2,4(1H, 3H)-pyrimidinedione 5'-phosphate (A6RP5P); (4) 5-amino-6-ribitylamino-2,4(1H,3H)-pyrimidinedione 5’-phosphate (ARPP); (5) 5-amino-6-ribitylamino-2,4 (1H,3H)-pyrimidinedione (ARP); (6) ribulose 5-phosphate (Rub5P); (7) 3,4-dihydroxy-2-butanone 4-phosphate (DHB4P); (8) 6,7-dimethyl-8-ribityllumazine (DMRYL); (9) riboflavin; (10) flavin mononucleotide (FMN); (12) flavin dinucleotide (FAD). HCOO−, formate; PPi, pyrophosphate; Bifunctional RibA, GTP cyclohydrolase II/3,4-dihydroxy-2-butanone 4-phosphate synthase; PYRD, 2,5-diamino-6-hydroxy-4-(5-phosphoribosylamino)pyrimidine deaminase; PYRR, 5-amino-6-(5-phosphoribosylamino)uracil reductase; LS, lumazine synthase; RS, riboflavin synthase; RK, riboflavin kinase; FADS, FAD synthetase
Paper: Mathematical kinetic modelling followed by in vitro and in vivo assays reveal the bifunctional rice GTPCHII/DHBPS enzymes and demonstrate the key roles of OsRibA proteins in the vitamin B2 pathway. Maria Faustino, et al. BMC Plant Biol. 2024;24(NA). PMC10964609, F1
Pathway figure: Riboflavin biosynthetic pathway
